neoechinulin A
Mus musculus, Comparative Toxicogenomics Database, MeSH C490266

Neoechinulin A results in increased expression of mRNA:
- Abcf1, Aimp1, C3, Ccl11, Ccl19, Ccl20, Ccl25, Ccl5, Ccl8, Ccr1, Ccr10, Ccr9, Ccr2, Ccr6, Ccr7, Cd40lg, Crp, Cx3cl1, Cxcr3, Cxcr5, Il10rb, Il16, Il1r1, Il2rb, Il2rg, Il36a, Il5ra, Il6ra, Il6st, Itgam, Itgb2, Ltb, Pf4, Spp1, Tgfb1, Tnfrsf1a, Tollip, Xcr1 (PMID 19818335)
- Blvrb, Ccl12, Ccl3, Cxcl1, Cxcl2, Cxcl5, Ifi27, Il6, Nos2, Tnf (PMID 21356202)

Neoechinulin A results in decreased expression of mRNA:
- Ccl2, Ccl20, Ccl3, Ccl4, Ccl7, Cxcl1, Cxcl10, Cxcl13, Cxcl5, Il1a, Tnf (PMID 19818335)

Neoechinulin A results in increased expression of protein:
- Ccl3, Cxcl10 (PMID 21356202)

Interactions in context:
- neoechinulin A inhibits the reaction [[APP protein binds to APP protein binds to APP protein] which affects the localization of NFKB1 protein] (PMID 23261590)
- neoechinulin A inhibits the reaction [[APP protein binds to APP protein binds to APP protein] which affects the localization of RELA protein] (PMID 23261590)
- neoechinulin A inhibits the reaction [[APP protein binds to APP protein binds to APP protein] which results in increased abundance of Dinoprostone] (PMID 23261590)
- neoechinulin A inhibits the reaction [[APP protein binds to APP protein binds to APP protein] which results in increased expression of IL1B mRNA] (PMID 23261590)
- neoechinulin A inhibits the reaction [[APP protein binds to APP protein binds to APP protein] which results in increased expression of IL1B protein] (PMID 23261590)
- neoechinulin A inhibits the reaction [[APP protein binds to APP protein binds to APP protein] which results in increased expression of IL6 mRNA] (PMID 23261590)
- neoechinulin A inhibits the reaction [[APP protein binds to APP protein binds to APP protein] which results in increased expression of IL6 protein] (PMID 23261590)
- neoechinulin A inhibits the reaction [[APP protein binds to APP protein binds to APP protein] which results in increased expression of NOS2 mRNA] (PMID 23261590)
- neoechinulin A inhibits the reaction [[APP protein binds to APP protein binds to APP protein] which results in increased expression of NOS2 protein] (PMID 23261590)
- neoechinulin A inhibits the reaction [[APP protein binds to APP protein binds to APP protein] which results in increased expression of PTGS2 mRNA] (PMID 23261590)
- neoechinulin A inhibits the reaction [[APP protein binds to APP protein binds to APP protein] which results in increased expression of PTGS2 protein] (PMID 23261590)
- neoechinulin A inhibits the reaction [[APP protein binds to APP protein binds to APP protein] which results in increased expression of TNF mRNA] (PMID 23261590)
- neoechinulin A inhibits the reaction [[APP protein binds to APP protein binds to APP protein] which results in increased expression of TNF protein] (PMID 23261590)
- neoechinulin A inhibits the reaction [[APP protein binds to APP protein binds to APP protein] which results in increased phosphorylation of MAP3K5 protein] (PMID 23261590)

Effects on cell and tissue processes:
- neoechinulin A inhibits the reaction [[APP protein binds to APP protein binds to APP protein] which results in increased MAP kinase activity], in Microglia, Cell Line (PMID 23261590)
- neoechinulin A inhibits the reaction [[APP protein binds to APP protein binds to APP protein] which results in increased reactive nitrogen species metabolic process], in Microglia, Cell Line (PMID 23261590)
- neoechinulin A inhibits the reaction [[APP protein binds to APP protein binds to APP protein] which results in increased reactive oxygen species metabolic process], in Microglia, Cell Line (PMID 23261590)
